One subsystem of Moore2023 - Gloeocapsopsis dulcis model  (BioModels MODEL2303050001), a genome-scale metabolic model of Gloeocapsopsis dulcis: 8 reactions.
The model assigns no subsystems; reactions are grouped by the KEGG pathway of their KEGG reaction, so a group may be only a fragment of its pathway.

- H2O + N-Acetyl-D-galactosamine 6-phosphate ⇌ Acetate + D-Galactosamine 6-phosphate in the cytosol. N-Acetyl-D-galactosamine 6-phosphate amidohydrolase (EC 3.5.1.25), no gene assigned.
- ATP + Galactose → ADP + H+ + D-Galactose 1-phosphate in the cytosol. ATP:D-galactose 1-phosphotransferase (EC 2.7.1.6), no gene assigned.
- UDP-glucose + D-Galactose 1-phosphate ⇌ UDP-galactose + Glucose-1-phosphate in the cytosol. UDPglucose:alpha-D-galactose-1-phosphate uridylyltransferase (EC 2.7.7.12), no gene assigned.
- UDP-glucose ⇌ UDP-galactose in the cytosol. UDPglucose 4-epimerase (EC 5.1.3.2), no gene assigned.
- UDP-galactose ⇌ UDP-D-galacto-1,4-furanose in the cytosol. UDP-D-galactopyranose furanomutase (EC 5.4.99.9), no gene assigned.
- UTP + Glucose-1-phosphate → PPi + UDP-glucose in the cytosol. UTP:alpha-D-glucose-1-phosphate uridylyltransferase (EC 2.7.7.9), no gene assigned.
- UTP + D-Galactose 1-phosphate → PPi + UDP-galactose in the cytosol. UTP:alpha-D-galactose-1-phosphate uridylyltransferase (EC 2.7.7.10), no gene assigned.
- ATP + D-Tagatose 6-phosphate ⇌ ADP + H+ + D-Tagatose 1,6-biphosphate in the cytosol. ATP:D-tagatose-6-phosphate 1-phosphotransferase (EC 2.7.1.11, 2.7.1.56, 2.7.1.144), no gene assigned.

Subsystem: Galactose metabolism